LGI2: pathway-derived functional interactions
Reactome functional interaction network. Organism: Homo sapiens.

LGI2 is functionally linked, without direction, to [same complex, shared input] ADAM22, ADAM23.